Possible Homo sapiens genes, matched automatically to the figure's text: WNT3A, CCN1, SMAD3, CDK2, CDK4

Caption: Possible molecular mechanisms of cellular senescence in skeletal muscle cells. The cell-cycle exit is mainly regulated by induction of cyclin-dependent kinase (CDK) inhibitors including p53–p21Cip, p16Ink4a/p15Ink4b, and p27Kip1. CCN1 and miRNA29 directly activate both p53 and p21Cip, while Hsp90β represses p53–p21Cipsignaling. Transforming growth factor (TGF)-β signaling activates CDK inhibitors via a pSmad3-dependent pathway. Notch and pSmad3 antagonize each other, and thus, Notch signaling inhibits these CDK inhibitors. Fibroblast growth factor receptor-p38 MAPK signaling has been identified as a critical pathway of deregulated cell-cycle progression and possibly influences cellular senescence; however, its downstream target(s) should be investigated. Skeletal muscle cells undergoing senescence show senescence-associated secretory phenotype (SASP), which can impinge on nearby cells.
Paper: Experimental Models of Sarcopenia: Bridging Molecular Mechanism and Therapeutic Strategy. Sakulrat Mankhong, et al. Cells. 2020 Jun;9(6):1385. PMC7348939, Figure 2
Pathway figure: Possible molecular mechanisms of cellular senescence in skeletal muscle cells
